Regulon: PurR regulon
Species: Aggregatibacter aphrophilus NJ8700
Database: RegPrecise 3
Biological process: Purine metabolism
Effector: Hypoxanthine; Guanine
Regulator family: LacI
Regulator locus tag: NT05HA_0901
Regulog: PurR - Pasteurellales
Regulator type: Transcription factor
Regulation mode: repressor
Size: 13 genes in 9 operons
Method: comparative genomics reconstruction; positions are relative to the first gene's start codon

Regulated operons:
- rpiA-serA. Site: GCGCAAACGTTTACAT at -57 (score 5.2). Genes: rpiA (NT05HA_2354): Ribose 5-phosphate isomerase A (EC 5.3.1.6); serA (NT05HA_2355): D-3-phosphoglycerate dehydrogenase (EC 1.1.1.95).
- purC. Site: ATGCAAACGTTTGCGT at -71 (score 6.1). Genes: purC (NT05HA_0418): Phosphoribosylaminoimidazole-succinocarboxamide synthase (EC 6.3.2.6).
- folD. Site: TAGCAAACGTTTGTAT at -37 (score 5). Genes: folD (NT05HA_1689): Methylenetetrahydrofolate dehydrogenase (NADP+) (EC 1.5.1.5) / Methenyltetrahydrofolate cyclohydrolase (EC 3.5.4.9).
- yjcD. Site: GCGCAAACGTTTACTT at -78 (score 5.6). Genes: yjcD (NT05HA_0456): Prediceted xanthine/uracil permease.
- purL. Site: GCGCAAACGTTTTCGT at -81 (score 5.8). Genes: purL (NT05HA_1480): Phosphoribosylformylglycinamidine synthase, synthetase subunit (EC 6.3.5.3) / Phosphoribosylformylglycinamidine synthase, glutamine amidotransferase subunit (EC 6.3.5.3).
- NT05HA_1762-purN. Site: TCGCAAACGATTGCGT at -20 (score 5.9). Genes: NT05HA_1762: phosphoribosylformylglycinamidine cyclo-ligase; purN (NT05HA_1763): Phosphoribosylglycinamide formyltransferase (EC 2.1.2.2).
- purE-purK. Site: TCGCAAACGATTGCGC at -64 (score 5.5). Genes: purE (NT05HA_0780): Phosphoribosylaminoimidazole carboxylase catalytic subunit (EC 4.1.1.21); purK (NT05HA_0781): Phosphoribosylaminoimidazole carboxylase ATPase subunit (EC 4.1.1.21).
- purH. Site: AAGCAAACGTTTGCGT at -64 (score 6.2). Genes: purH (NT05HA_1329): IMP cyclohydrolase (EC 3.5.4.10) / Phosphoribosylaminoimidazolecarboxamide formyltransferase (EC 2.1.2.3).
- cvpA-purF. Site: ACGCAAACGTTTTCGT at -79 (score 6.2). Genes: cvpA (NT05HA_0946): Colicin V production protein; purF (NT05HA_0945): Amidophosphoribosyltransferase (EC 2.4.2.14).
